Type: small molecule
Organism: Homo sapiens

Curated causal relations that act on it:
- SLC35A2 (UDP-galactose translocator) up-regulates the quantity of [this small molecule] by relocalization.
  Evidence (PMID 34384782; Homo sapiens): The CMP-sialic acid transporter SLC35A1 and UDP-galactose transporter SLC35A2 are two well-characterized nucleotide sugar transporters with distinctive substrate specificities. Nucleotide sugar transporters (NSTs) transport nucleotide sugars from the cytosol into the lumen of the endoplasmic reticulum or the Golgi apparatus, where the nucleotide sugars serve as substrates for protein glycosylation and glycosphingolipid synthesis.
- B4GALT1 (Beta-1,4-galactosyltransferase 1) down-regulates the quantity of [this small molecule] by chemical modification.
  Evidence (PMID 16157350; Homo sapiens): Beta-1,4-Galactosyltransferase-I (beta4Gal-T1) transfers galactose from UDP-galactose to N-acetylglucosamine (GlcNAc) residues of the branched N-linked oligosaccharide chains of glycoproteins.
- Lactose synthase complex (complex: B4GALT1, LALBA) down-regulates the quantity of [this small molecule] by chemical modification.
  Evidence (PMID 34125364; Homo sapiens): The lactose synthase complex is formed by B4GALT1 and LALBA in the Golgi, which then joins glucose and UDP-galactose to form lactose while the UMP moiety is recycled.

Regulated entity: UDP-D-galactose
Identifier: CHEBI:18307